Overlay of IfnB timecourse analysis onto the macrophage pathway using BioLayout Express3D
Construction of a large scale integrated map of macrophage pathogen recognition and effector systems. Sobia Raza, et al. BMC Syst Biol. 2010;4:63-63. PMC2892459, F5

Overlay of Ifn-β timecourse analysis onto the macrophage pathway using BioLayout Express3D. Views of regions of the macrophage pathway where components were found to be regulated Ifn-β. Components regulated at the level of gene expression are enlarged and coloured according to their cluster membership. All non-regulated components and other nodes are grey. (a) Regulation of Toll Like Receptor Signalling. All endosomal TLRs, Myd88 and Tifa genes are induced from 1 h, their expression being maximally up-regulated at 4-8 h post-Ifn-β treatment. (b) Regulation of death-receptor and apoptosis signalling. The expression of all regulated components in this module rises from 1 h and reaches a maximum 2-4 h post-treatment. In contrast, the expression of the anti-apoptotic gene Bcl2 is suppressed at 4 h. (c) Regulation of the transcriptional targets of interferon signalling. 7 genes (shown in yellow) belong to cluster 2 and their expression induced from 1 h, becoming maximal at 4 h. 4 genes (in purple) were in cluster 3, with expression rising from 1 h and remaining maximal throughout 4-8 h post-treatment. Irf1 (in green) reaches maximal expression at 2 h. (d) Regulation of type I and type II interferon signalling. All receptor components, except Ifngr1, belong to clusters of induced genes. Socs1 and Socs3 are induced and reach maximal expression at early time points (1-2 or 2 h).

Possible Homo sapiens genes, matched automatically to the figure's text: TLR7, TLR3, MYD88, TIFA, CD40, BID, CASP2, TNF, CASP7, TNFRSF1A, EIF2AK2, TNFSF10, BCL2, FAS, DAXX, CFLAR, PSMB9, GBP1, TAP1, IRF2, IL15, CXCL10, IFIT2, CYBB, CXCL9, IRF1, STAT2, STAT1, IFNGR1, JAK2, SOCS3, IRF7, SOCS1, IRF5
Possible Mus musculus genes, matched automatically to the figure's text: Tlr7, Tlr3, Myd88, Tifa, Cd40, Bid, Casp2, Tnf, Casp7, Tnfrsf1a, Eif2ak2, Tnfsf10, Bcl2, Fas, Daxx, Cflar, Psmb9, Tap1, Irf2, Il15, Cxcl10, Ifit2, Cybb, Cxcl9, Irf1, Stat2, Stat1, Ifngr1, Jak2, Socs3, Irf7, Socs1, Irf5
